phytate degradation I

Source: MetaCyc pathway diagram

Processes:
1. H2O + Ins(1,2,3,4,5,6)P6 => phosphate + D-myo-inositol (1,2,3,5,6) pentakisphosphate
   catalysed by: phytase / 4-phytase (inhibited by Fe2+, Zn2+, Cu2+, fluoride, Fe3+); PHY1; LP2 (inhibited by vanadate, Zn2+, fluoride, Fe2+, Cu2+, Fe3+, tungstate, molybdate, phosphate)
2. D-myo-inositol (1,2,3,5,6) pentakisphosphate + H2O => phosphate + D-myo-inositol (1,2,3,6) tetrakisphosphate
3. D-myo-inositol (1,2,3,6) tetrakisphosphate + H2O => D-myo-inositol (1,2,3) trisphosphate + phosphate
4. D-myo-inositol (1,2,3) trisphosphate + H2O => phosphate + Ins(1,2)P2
   catalysed by: multiple inositol-polyphosphate phosphatase
5. Ins(1,2,3,4,5,6)P6 + H2O => phosphate + D-myo-inositol (1,2,4,5,6)-pentakisphosphate
   catalysed by: Agp; LP11 (inhibited by Cu2+, molybdate, Fe3+, phosphate, fluoride, Fe2+, Zn2+, tungstate, vanadate); LP12 (inhibited by phosphate, Fe3+, Fe2+, molybdate, fluoride, Zn2+, vanadate, Cu2+, tungstate)
6. D-myo-inositol (1,2,4,5,6)-pentakisphosphate + H2O => phosphate + D-myo-inositol (1,2,5,6) tetrakisphosphate
   catalysed by: LP11; LP12
7. D-myo-inositol (1,2,3,5,6) pentakisphosphate + H2O => D-myo-inositol (1,2,5,6) tetrakisphosphate + phosphate
   catalysed by: PHY1; phytase / 4-phytase; LP2
8. D-myo-inositol (1,2,5,6) tetrakisphosphate + H2O => D-myo-inositol (1,2,6) trisphosphate + phosphate
   catalysed by: PHY1; phytase / 4-phytase; LP12; LP11; LP2
9. H2O + D-myo-inositol (1,2,3,6) tetrakisphosphate => D-myo-inositol (1,2,6) trisphosphate + phosphate
10. H2O + D-myo-inositol (1,2,6) trisphosphate => Ins(1,2)P2 + phosphate
   catalysed by: LP11; phytase / 4-phytase; LP12; LP2; PHY1
11. Ins(1,2)P2 + H2O => phosphate + Ins(2)P
   catalysed by: multiple inositol-polyphosphate phosphatase; PHY1; LP11; phytase / 4-phytase; LP12; LP2
12. H2O + Ins(2)P => phosphate + myo-inositol
   catalysed by: PHY1; SuhB (needs or is activated by Mg2+) (inhibited by Li+)
13. Ins(1,2)P2 + H2O => Ins(1)P + phosphate
14. Ins(1)P + H2O => phosphate + myo-inositol
   catalysed by: inositol monophosphatase 1 (needs or is activated by Mg2+) (inhibited by phosphate, Li+); myo-inositol monophosphatase 2; histidinol phosphate phosphatase [multifunctional]; inositol monophosphatase 3; myo-inositol 1-phosphate monophosphatase / inositol-1(or 4)-monophosphatase; SuhB (needs or is activated by Mg2+) (inhibited by Li+); L-galactose-1-phosphate phosphatase//inositol or phosphatidylinositol phosphatase

Identifier: PWY-4702
